Ror-Family Receptors in Development, Tissue Regeneration and Age-Related Disease
The Ror-Family Receptors in Development, Tissue Regeneration and Age-Related Disease. Mitsuharu Endo, et al. Front Cell Dev Biol. 2022;10:891763. PMC9043558, F1

Schematic representation of the Ror-family receptors (Ror1/Ror2)-mediated signaling, implicated in the regulation of Wnt5a-induced cell polarity, migration, proliferation, and survival. (A) The Ror-family receptors induce filopodia formation and JNK activation via the interaction with FLNa, leading to the regulation of cell polarity and migration. Wnt5a-Ror signaling can also induce activation of c-Src and Dvl, leading to the activation of JNK. c-Src and GSK3, respectively, phosphorylate the Ror-family receptors on their tyrosine and serine/threonine residues, both of which are required for Wnt5a-induced cell polarity and migration. (B) Wnt5a-Ror signaling can activate PI3K-Akt pathway presumably via CKIε associated with Ror1/Ror2, which in turn promotes cell proliferation and survival. c-Src, activated by Wnt5a-Ror signaling, can also induce activation of Akt, thereby contributing to cell proliferation and survival.

Possible Homo sapiens genes, matched automatically to the figure's text: ROR1, ROR2, FLNA, WNT5A, PRD, TRD
